gamma-Glutamyltranspeptidase Deficiency (SMP0000501, PW000477)

Organism: Homo sapiens
Category: Metabolite Pathway / Disease

Description:
Gamma-glutamyltranspeptidase deficiency, characterized by glutathionemia and glutathionuria, is an autosomal recessive disorder of glutathione metabolism caused by a defective gamma-glutamyl transpeptidase (GGT). GGT transfers glutamyl moieties to acceptor molecules such as amino acids and peptides. This disorder is characterized by a large accumulation of glutathione in the urine. Symptoms of the disorder include easy bruising, asthma, and mild mental retardation.

Reactions:
1. Transport: Glutathione [Mitochondrion] => Glutathione [Cytoplasm]
2. Hydrogen peroxide + 2 Glutathione => 2 Water + Oxidized glutathione; enzyme: Glutathione peroxidase 1 (GPX1); EC 1.11.1.9; in Cytoplasm
3. Oxidized glutathione + NADPH <=> 2 Glutathione + NADP; enzyme: Glutathione reductase, mitochondrial (GSR); EC 1.8.1.7; in Mitochondrion
4. Glutathione + Bromomethane => S-(methyl)glutathione + Hydrogen bromide; enzyme: Glutathione S-transferase omega-2 (GSTO2); in Cytosol
5. S-(methyl)glutathione + Water => Methyl-S-Cysteinylglycine + L-Glutamic acid; enzyme: Gamma-glutamyltransferase 6 (GGT6); in Cytosol
6. Methyl-S-Cysteinylglycine + Water => Methyl-S-cystein + Glycine; enzyme: Caspase-7 (CASP7), Aminopeptidase N (ANPEP); EC 3.4.11.2; in Cytosol
7. Glycine + Adenosine triphosphate + γ-Glutamylcysteine => Adenosine diphosphate + Phosphoric acid + Glutathione; enzyme: Glutathione synthetase (GSS); EC 6.3.2.3; in Cytoplasm
8. Glutathione + L-amino acid => Cysteinylglycine + (5-L-Glutamyl)-L-amino acid; enzyme: Gamma-glutamyltransferase 6 (GGT6); in Cell Membrane
9. (5-L-Glutamyl)-L-amino acid => L-amino acid + Pyroglutamic acid; enzyme: Gamma-glutamylcyclotransferase (GGCT); EC 2.3.2.4; in Cytosol
10. Adenosine triphosphate + Pyroglutamic acid + 2 Water => Adenosine diphosphate + Phosphoric acid + L-Glutamic acid; enzyme: 5-oxoprolinase (OPLAH); EC 3.5.2.9; in Cytosol
11. Cysteinylglycine + Water => L-Cysteine + Glycine; enzyme: Aminopeptidase N (ANPEP), Caspase-7 (CASP7); EC 3.4.11.2; in Cytosol
12. L-Cysteine + Adenosine triphosphate + L-Glutamic acid => Adenosine diphosphate + Phosphoric acid + γ-Glutamylcysteine; enzyme: Glutamate--cysteine ligase (GCLM, GCLC); EC 6.3.2.2; in Cytosol
13. γ-Glutamylcysteine => L-Cysteine + Pyroglutamic acid; enzyme: Gamma-glutamylcyclotransferase (GGCT); EC 2.3.2.4; in Cytosol

Linked pathways:
Cysteine Metabolism (SMP0000013) via L-Cysteine; Taurine and Hypotaurine Metabolism (SMP0000021) via L-Cysteine; Glutamate Metabolism (SMP0000072) via L-Glutamic acid

Proteins:
Caspase-7 (CASP7, P55210); Glutathione synthetase (GSS, P48637); 5-oxoprolinase (OPLAH, O14841); Gamma-glutamyltransferase 6 (GGT6, Q6P531); Glutamate--cysteine ligase regulatory subunit (GCLM, P48507); Glutamate--cysteine ligase catalytic subunit (GCLC, P48506); Gamma-glutamylcyclotransferase (GGCT, O75223); Aminopeptidase N (ANPEP, P15144); Glutathione reductase, mitochondrial (GSR, P00390); Glutathione S-transferase omega-2 (GSTO2, Q9H4Y5); Glutathione peroxidase 1 (GPX1, P07203)

Metabolites:
(5-L-Glutamyl)-L-amino acid; Adenosine diphosphate; Adenosine triphosphate; Bromomethane; Cysteinylglycine; Glutathione; Glycine; Hydrogen bromide; Hydrogen peroxide; L-Cysteine; L-Glutamic acid; L-amino acid; Methyl-S-Cysteinylglycine; Methyl-S-cystein; NADP; NADPH; Oxidized glutathione; Phosphoric acid; Pyroglutamic acid; S-(methyl)glutathione; Water; γ-Glutamylcysteine

References:
PMID 7623451, PMID 6118466, PMID 11003618, PMID 22995213, PMID 9875551, PMID 3890714, PMID 18796312, PMID 3053703, PMID 23206830, PMID 7646467, PMID 19672693, PMID 14702039, PMID 15489334, PMID 18357469, PMID 10676659